Target: PPHLN1
Organism: Homo sapiens
Identifier: Q8NEY8
Protein name: Periphilin-1

Regulation collected from pathway and interaction resources:
Signalling regulators without a cited paper, each acts on PPHLN1: AURKB [HPRD, PhosphoSite, iPTMnet, phosphoELM]
AR (Androgen receptor) regulates transcription of PPHLN1 [HTRIdb; PMID 20610535]
Phosphorylation at Ser110 by AURKB [HPRD, PhosphoSite, phosphoELM]
Binding partners, no direction known: PPHLN1 [HINT, HPRD; PMID 32976585, 12853457]; PPL [HPRD, SPIKE; PMID 12853457, 16713569]; TOMM20 [HPRD, SPIKE; PMID 16169070]; VIM [HPRD, SPIKE; PMID 15383276, 16713569]

Intercellular roles and location: intracellular